Illustration of the PI3K/AKT/mTOR signaling pathway
Adipose-derived mesenchymal stem cells ameliorate dibutyltin dichloride-induced chronic pancreatitis by inhibiting the PI3K/AKT/mTOR signaling pathway. Xiangxiang Xu, et al. Mol Med Rep. 2020 Apr;21(4):1833-1840. PMC7057804, Figure 5

Illustration of the PI3K/AKT/mTOR signaling pathway. ASCs treatment inhibited the PI3K/AKT/mTOR signaling pathway, which ultimately reduced damage in rats with dibutyltin dichloride-induced chronic pancreatitis. ASC, adipose-derived mesenchymal stem cell; p-, phosphorylated.

Possible Homo sapiens genes, matched automatically to the figure's text: PYCARD, PIK3CA, PIK3CG, PIK3R3, PIK3R4, PIK3CB, PIK3CD, PIK3R5, PIK3R6, AKT2, AKT3, AKT1, MTOR, BAX, BCL2
